Pantothenate and CoA biosynthesis in Corynebacterium striatum
Subsystem of iCstr1115FB23 (BioModels MODEL2304270002), a genome-scale metabolic model of Corynebacterium striatum. It holds 15 reactions and 14 genes.

1. Acetolactate synthase, EC 2.2.1.6
   H+ + 2 Pyruvate => (S)-2-Acetolactate + CO2  (default)
   Genes: I6I72_RS03535 [I6I72_03535] or (ilvN [I6I72_01160] and I6I72_RS01165 [I6I72_01165])

2. Ketol-acid reductoisomerase (2,3-dihydroxy-3-methylbutanoate), EC 1.1.1.383, 1.1.1.86
   (R)-2,3-Dihydroxy-3-methylbutanoate + NADP+ <=> (S)-2-Acetolactate + H+ + NADPH  (default)
   Genes: ilvC [I6I72_01155]

3. Dihydroxy-acid dehydratase (2,3-dihydroxy-3-methylbutanoate), EC 4.2.1.9
   (R)-2,3-Dihydroxy-3-methylbutanoate => 3-Methyl-2-oxobutanoate + H2O  (default)
   Genes: ilvD [I6I72_01175]

4. 3-methyl-2-oxobutanoate hydroxymethyltransferase, EC 2.1.2.11
   3-Methyl-2-oxobutanoate + H2O + 5,10-Methylenetetrahydrofolate => 2-Dehydropantoate + 5,6,7,8-Tetrahydrofolate  (default)
   Genes: panB [I6I72_10555]

5. 2-dehydropantoate 2-reductase, EC 1.1.1.169
   2-Dehydropantoate + H+ + NADPH => NADP+ + (R)-Pantoate  (default)
   Genes: I6I72_RS09290 [I6I72_09290]

6. Pantothenate synthase, EC 6.3.2.1
   Beta-Alanine + ATP + (R)-Pantoate => AMP + H+ + (R)-Pantothenate + Diphosphate  (default)
   Genes: panC [I6I72_10550] or I6I72_RS09285 [I6I72_09285]

7. Pantothenate kinase, EC 2.7.1.33
   ATP + (R)-Pantothenate => D-4'-Phosphopantothenate + ADP + H+  (default)
   Genes: coaA [I6I72_02180]

8. 4'-Phosphopantothenate:L-cysteine ligase, EC 6.3.2.5
   D-4'-Phosphopantothenate + ATP + L-Cysteine => N-((R)-4-Phosphopantothenoyl)-L-cysteine + AMP + H+ + Diphosphate  (default)
   Genes: coaBC [I6I72_00805]

9. Phosphopantothenoylcysteine decarboxylase, EC 4.1.1.36
   N-((R)-4-Phosphopantothenoyl)-L-cysteine + H+ => CO2 + Pantetheine 4'-phosphate  (default)
   Genes: coaBC [I6I72_00805]

10. Pantetheine-phosphate adenylyltransferase, EC 2.7.7.3
   ATP + H+ + Pantetheine 4'-phosphate => Dephospho-CoA + Diphosphate  (default)
   Genes: coaD [I6I72_00885]

11. Dephospho-CoA kinase, EC 2.7.1.24
   ATP + Dephospho-CoA => ADP + CoA + H+  (default)
   Genes: coaE [I6I72_13325]

12. ATP:pantetheine 4-phosphotransferase, EC 2.7.1.33, 2.7.1.34
   ATP + Pantetheine <=> ADP + H+ + Pantetheine 4'-phosphate  (default)
   Genes: coaA [I6I72_02180]

13. ATP:pantothenoyl-L-cysteine 4-phosphotransferase, EC 2.7.1.33
   ATP + N-Pantothenoylcysteine <=> N-((R)-4-Phosphopantothenoyl)-L-cysteine + ADP + H+  (default)
   Genes: coaA [I6I72_02180]

14. Valine transaminase, EC 2.6.1.42, 2.6.1.6
   2-Oxoglutarate + L-Valine <=> 3-Methyl-2-oxobutanoate + L-Glutamate  (default)
   Genes: I6I72_RS11490 [I6I72_11490]

15. PNCDC, EC 4.1.1.30
   H+ + N-Pantothenoylcysteine => CO2 + Pantetheine  (default)
   Genes: coaA [I6I72_02180]